EC 3.1.2.14: oleoyl-[acyl-carrier-protein] hydrolase (BRENDA) (part 3 of 4)

Lee, S.; Park, S.; Lee, J. Improvement of free fatty acid production in Escherichia coli using codon-optimized Streptococcus pyogenes acyl-ACP thioesterase (2013), Bioprocess Biosyst. Eng., 36, 1519-1525.
Organisms: Streptococcus pyogenes
Variants: using codon-optimized Streptococcus pyogenes acyl-ACP TE (OPSpTE, containing replaced native codons from Escherichia coli MG1655- and W3110-favored codons) to improve the total free fatty acids (FFAs) and to tailor the composition of FFAs, high-specificity production of saturated fatty acids (C12, C14) and unsaturated fatty acids (C18:1 C18:2) is achieved in recombinant Escherichia coli
Cloning: expressed in Escherichia coli
Names used: acyl-ACP TE; acyl-ACP thioesterase; OPSpTE (codon optimised SpTE containing replaced native codons from Escherichia coli MG1655- and W3110-favored codons); SpTE

Dong, S.; Huang, J.; Li, Y.; Zhang, J.; Lin, S.; Zhang, Z. Cloning, characterization, and expression analysis of acyl-acyl carrier protein (ACP)-thioesterase B from seeds of Chinese Spicehush (Lindera communis) (2014), Gene, 542, 16-22.
Organisms: Lindera communis
Function: malfunction (expressed in Escherichia coli the transformants disply an increased decanoic acid and lauric acid contents)
Expression: up-regulated (highest expression in the developing seeds 75 days after flowering)
Source tissue: flower; leaf; seed (highest expression); stem
Molecular weight: 40500 Da (SDS-PAGE)
Cloning: expressed in Escherichia coli
Names used: LcFatB

Chen, G.; Peng, Z.Y.; Shan, L.; Xuan, N.; Tang, G.Y.; Zhang, Y.; Li, L.; He, Q.F.; Bi, Y.P. Cloning of acyl-ACP thioesterase FatA from Arachis hypogaea L. and its expression in Escherichia coli (2012), J. Biomed. Biotechnol., 2012, 652579.
Organisms: Arachis hypogaea
Function: malfunction (heterologous expression of AhFatA in Escherichia coli affect bacterial growth and change the fatty acid profiles of the membrane lipid, resulting in directed accumulation towards palmitoleic acid and oleic acid)
Source tissue: flower; leaf; root; seed; seed (strong expression in the immature seeds harvested at 60 days after pegging); stem
Molecular weight: 72000 Da (SDS-PAGE)
Cloning: expressed in Escherichia coli
Names used: acyl-ACP thioesterase FatA; Ah FatA

Rodriguez-Rodriguez, M.F.; Salas, J.J.; Garces, R.; Martinez-Force, E. Acyl-ACP thioesterases from Camelina sativa: Cloning, enzymatic characterization and implication in seed oil fatty acid composition (2014), Phytochemistry, 107, 7-15.
Organisms: Camelina sativa
Substrates and products: oleoyl-[acyl-carrier-protein] + H2O -> oleic acid + acyl-carrier-protein; palmitoleoyl-[acyl-carrier protein] + H2O -> palmitoleate + acyl-carrier protein; palmitoyl-[acyl-carrier protein] + H2O -> palmitic acid + acyl-carrier protein; stearoyl-[acyl-carrier protein] + H2O -> stearic acid + acyl-carrier protein
KM: 0.0005 mM for stearoyl-[acyl-carrier protein] (pH 8, 20°C); 0.0005 mM for palmitoleoyl-[acyl-carrier protein] (pH 8, 20°C); 0.0015 mM for palmitoyl-[acyl-carrier protein] (pH 8, 20°C); 0.0022 mM for palmitoleoyl-[acyl-carrier protein] (pH 8, 20°C); 0.0031 mM for oleoyl-[acyl-carrier-protein] (pH 8, 20°C); 0.0039 mM for stearoyl-[acyl-carrier protein] (pH 8, 20°C); 0.0039 mM for oleoyl-[acyl-carrier-protein] (pH 8, 20°C); 0.0066 mM for palmitoyl-[acyl-carrier protein] (pH 8, 20°C)
kcat: 0.06 s-1 for palmitoleoyl-[acyl-carrier protein] (pH 8, 20°C); 0.1 s-1 for palmitoleoyl-[acyl-carrier protein] (pH 8, 20°C); 0.3 s-1 for palmitoyl-[acyl-carrier protein] (pH 8, 20°C); 0.4 s-1 for stearoyl-[acyl-carrier protein] (pH 8, 20°C); 0.6 s-1 for stearoyl-[acyl-carrier protein] (pH 8, 20°C); 1 s-1 for oleoyl-[acyl-carrier-protein] (pH 8, 20°C); 4.4 s-1 for palmitoyl-[acyl-carrier protein] (pH 8, 20°C); 7 s-1 for oleoyl-[acyl-carrier-protein] (pH 8, 20°C)
kcat/KM: 30 mM-1 s-1 for palmitoleoyl-[acyl-carrier protein] (pH 8, 20°C); 200 mM-1 s-1 for palmitoyl-[acyl-carrier protein] (pH 8, 20°C); 200 mM-1 s-1 for stearoyl-[acyl-carrier protein] (pH 8, 20°C); 300 mM-1 s-1 for palmitoleoyl-[acyl-carrier protein] (pH 8, 20°C); 300 mM-1 s-1 for oleoyl-[acyl-carrier-protein] (pH 8, 20°C); 600 mM-1 s-1 for palmitoyl-[acyl-carrier protein] (pH 8, 20°C); 750 mM-1 s-1 for stearoyl-[acyl-carrier protein] (pH 8, 20°C); 1800 mM-1 s-1 for oleoyl-[acyl-carrier-protein] (pH 8, 20°C)
Function: metabolism (the main change in the Escherichia coli fatty acid composition when CsFatA is expressed is the reduction in unsaturated fatty acids, mainly cis-vaccenic acid (18:1 omega7). This reduction is compensated for by an increase of palmitoleic acid (16:1 omega7)); metabolism (the main change in the Escherichia coli fatty acid composition when CsFatB is expressed is a decrease in saturated fatty acids and in particular, that of palmitic acid (16:0) that is compensated for with an increase in stearic acid (18.0))
Expression: up-regulated (highly expressed in developing seed endosperm); up-regulated (highly expressed in developing seed endosperm and leaf)
Source tissue: cotyledon; hypocotyl; leaf; root; seed
Molecular weight: 33400 Da (calculated from cDNA); 34800 Da (calculated from cDNA)
pH optimum: 8 (assay at)
Temperature optimum: 20 °C (assay at)
Cloning: expressed in Escherichia coli
Purification: using affinity chromatography
Names used: FatA; FatB

Sun, J.; Hammerlindl, J.; Forseille, L.; Zhang, H.; Smith, M. Simultaneous over-expressing of an acyl-ACP thioesterase (FatB) and silencing of acyl-acyl carrier protein desaturase by artificial microRNAs increases saturated fatty acid levels in Brassica napus seeds (2014), Plant Biotechnol. J., 12, 624-637.
Organisms: Brassica napus
Function: malfunction (simultaneous over-expression of a cDNA encoding a native FatB thioesterase and down-regulation of SAD gene expression, leads to plants containing up to 46% saturated fatty acids)
Names used: acyl-ACP thioesterase B; BnFatB(2); FatB

Zhang, L.H.; Baolei, J.; Zhuo, R.Y.; Liu, J.L. An Acyl-acyl carrier protein thioesterase gene isolated from Wintersweet (Chimonanthus praecox), CpFATB, enhances drought tolerance in transgenic Tobacco (Nicotiana tobaccum) (2014), Plant Mol. Biol. Rep., 32, 70-81.
Organisms: Chimonanthus praecox
Function: malfunction (when overexpressed in transformant tobacco plants CpFATB affects the fatty acid composition of transformants and is able to increase drought tolerance in these plants)
Names used: CpFATB

Pulsifer, I.P.; Lowe, C.; Narayaran, S.A.; Busuttil, A.S.; Vishwanath, S.J.; Domergue, F.; Rowland, O. Acyl-lipid thioesterase1-4 from Arabidopsis thaliana form a novel family of fatty acyl-acyl carrier protein thioesterases with divergent expression patterns and substrate specificities (2014), Plant Mol. Biol., 84, 549-563.
Organisms: Arabidopsis thaliana
Function: malfunction (overexpression of ClFATB1 in transgenic tobaccos upregulates thioesterase activities of crude proteins against 16:0-ACP and 18:0-ACP by 20.3 and 5.7%, respectively, and results in an increase in the contents of palmitic and stearic acids by 15.4 and 10.5%, respectively. Ectopic expression of this gene decreases the substrate specificities of crude proteins to unsaturated 18:1-ACP by 12.7% in transgenic tobacco and lowers the contents of oleic, linoleic, and linolenic acids in transgenic leaves)
Localisation: plastid
Source tissue: anther; flower (high expression); flower (specifically expressed in flower petals); root (specifically expressed in root endodermal and peridermal cells); seedling (high expression); stem (high expression); stem (specifically expressed in stem epidermal cells)
Cloning: recombinantly expressed in Escherichia coli
Names used: ALT1; ALT2; ALT3; ALT4

Moreno-Pérez, A.; Venegas-Calerón, M.; Vaistij, F.; Salas, J.; Larson, T.; Garcés, R.; Graham, I.; Martínez-Force, E. Effect of a mutagenized acyl-ACP thioesterase FATA allele from sunflower with improved activity in tobacco leaves and Arabidopsis seeds (2014), Planta, 239, 669-677.
Organisms: Helianthus annuus
Substrates and products: oleoyl-[acyl-carrier-protein] + H2O -> oleic acid + acyl-carrier-protein; palmitoleoyl-[acyl-carrier protein] + H2O -> palmitoleate + acyl-carrier protein; palmitoyl-[acyl-carrier protein] + H2O -> palmitic acid + acyl-carrier protein; stearoyl-[acyl-carrier protein] + H2O -> stearic acid + acyl-carrier protein
KM: 0.0001 mM for palmitoleoyl-[acyl-carrier protein] (pH 8, 20°C, mutant Q215W); 0.0002 mM for palmitoleoyl-[acyl-carrier protein] (pH 8, 20°C, mutant M206W); 0.0003 mM for palmitoleoyl-[acyl-carrier protein] (pH 8, 20°C, mutant L118W); 0.0003 mM for palmitoleoyl-[acyl-carrier protein] (pH 8, 20°C, wild-type); 0.0004 mM for stearoyl-[acyl-carrier protein] (pH 8, 20°C, mutant M206W); 0.0006 mM for oleoyl-[acyl-carrier-protein] (pH 8, 20°C, mutant L118W); 0.0006 mM for palmitoleoyl-[acyl-carrier protein] (pH 8, 20°C, mutant T182W); 0.0006 mM for oleoyl-[acyl-carrier-protein] (pH 8, 20°C, mutant T182W); 0.0007 mM for palmitoyl-[acyl-carrier protein] (pH 8, 20°C, mutant L118W); 0.0007 mM for stearoyl-[acyl-carrier protein] (pH 8, 20°C, wild-type); 0.0009 mM for palmitoyl-[acyl-carrier protein] (pH 8, 20°C, mutant Q215W); 0.0009 mM for palmitoyl-[acyl-carrier protein] (pH 8, 20°C, mutant T182W); 0.0009 mM for oleoyl-[acyl-carrier-protein] (pH 8, 20°C, wild-type); 0.001 mM for stearoyl-[acyl-carrier protein] (pH 8, 20°C, mutant L118W); 0.001 mM for palmitoyl-[acyl-carrier protein] (pH 8, 20°C, wild-type); 0.0012 mM for palmitoyl-[acyl-carrier protein] (pH 8, 20°C, mutant M206W); 0.0015 mM for stearoyl-[acyl-carrier protein] (pH 8, 20°C, mutant T182W); 0.0022 mM for oleoyl-[acyl-carrier-protein] (pH 8, 20°C, mutant Q215W); 0.0025 mM for stearoyl-[acyl-carrier protein] (pH 8, 20°C, mutant Q215W); 0.0212 mM for oleoyl-[acyl-carrier-protein] (pH 8, 20°C, mutant M206W)
kcat: 0.0002 s-1 for stearoyl-[acyl-carrier protein] (pH 8, 20°C, mutant M206W); 0.0005 s-1 for palmitoyl-[acyl-carrier protein] (pH 8, 20°C, mutant M206W); 0.0016 s-1 for palmitoleoyl-[acyl-carrier protein] (pH 8, 20°C, mutant M206W); 0.002 s-1 for palmitoyl-[acyl-carrier protein] (pH 8, 20°C, mutant T182W); 0.0024 s-1 for palmitoyl-[acyl-carrier protein] (pH 8, 20°C, mutant Q215W); 0.003 s-1 for stearoyl-[acyl-carrier protein] (pH 8, 20°C, mutant T182W); 0.0041 s-1 for stearoyl-[acyl-carrier protein] (pH 8, 20°C, mutant Q215W); 0.0062 s-1 for palmitoleoyl-[acyl-carrier protein] (pH 8, 20°C, mutant Q215W); 0.016 s-1 for palmitoleoyl-[acyl-carrier protein] (pH 8, 20°C, mutant T182W); 0.032 s-1 for oleoyl-[acyl-carrier-protein] (pH 8, 20°C, mutant T182W); 0.0854 s-1 for oleoyl-[acyl-carrier-protein] (pH 8, 20°C, mutant Q215W); 0.1258 s-1 for oleoyl-[acyl-carrier-protein] (pH 8, 20°C, mutant M206W); 0.2 s-1 for palmitoyl-[acyl-carrier protein] (pH 8, 20°C, mutant L118W); 0.2 s-1 for stearoyl-[acyl-carrier protein] (pH 8, 20°C, mutant L118W); 0.6 s-1 for palmitoleoyl-[acyl-carrier protein] (pH 8, 20°C, mutant L118W); 0.8 s-1 for stearoyl-[acyl-carrier protein] (pH 8, 20°C, wild-type); 1.1 s-1 for palmitoyl-[acyl-carrier protein] (pH 8, 20°C, wild-type); 2.2 s-1 for oleoyl-[acyl-carrier-protein] (pH 8, 20°C, mutant L118W); 8 s-1 for palmitoleoyl-[acyl-carrier protein] (pH 8, 20°C, wild-type); 35.6 s-1 for oleoyl-[acyl-carrier-protein] (pH 8, 20°C, wild-type)
kcat/KM: 2 mM-1 s-1 for stearoyl-[acyl-carrier protein] (pH 8, 20°C, mutant T182W); 3 mM-1 s-1 for palmitoyl-[acyl-carrier protein] (pH 8, 20°C, mutant T182W); 28 mM-1 s-1 for palmitoleoyl-[acyl-carrier protein] (pH 8, 20°C, mutant T182W); 50 mM-1 s-1 for oleoyl-[acyl-carrier-protein] (pH 8, 20°C, mutant T182W); 200 mM-1 s-1 for stearoyl-[acyl-carrier protein] (pH 8, 20°C, mutant L118W); 300 mM-1 s-1 for palmitoyl-[acyl-carrier protein] (pH 8, 20°C, mutant L118W); 400 mM-1 s-1 for palmitoyl-[acyl-carrier protein] (pH 8, 20°C, mutant M206W); 500 mM-1 s-1 for stearoyl-[acyl-carrier protein] (pH 8, 20°C, mutant M206W); 1100 mM-1 s-1 for palmitoyl-[acyl-carrier protein] (pH 8, 20°C, wild-type); 1200 mM-1 s-1 for stearoyl-[acyl-carrier protein] (pH 8, 20°C, wild-type); 1600 mM-1 s-1 for stearoyl-[acyl-carrier protein] (pH 8, 20°C, mutant Q215W); 1800 mM-1 s-1 for palmitoleoyl-[acyl-carrier protein] (pH 8, 20°C, mutant L118W); 2800 mM-1 s-1 for palmitoyl-[acyl-carrier protein] (pH 8, 20°C, mutant Q215W); 3700 mM-1 s-1 for oleoyl-[acyl-carrier-protein] (pH 8, 20°C, mutant L118W); 5900 mM-1 s-1 for oleoyl-[acyl-carrier-protein] (pH 8, 20°C, mutant M206W); 6600 mM-1 s-1 for palmitoleoyl-[acyl-carrier protein] (pH 8, 20°C, mutant M206W); 23400 mM-1 s-1 for palmitoleoyl-[acyl-carrier protein] (pH 8, 20°C, wild-type); 39000 mM-1 s-1 for oleoyl-[acyl-carrier-protein] (pH 8, 20°C, wild-type); 39300 mM-1 s-1 for oleoyl-[acyl-carrier-protein] (pH 8, 20°C, mutant Q215W); 48000 mM-1 s-1 for palmitoleoyl-[acyl-carrier protein] (pH 8, 20°C, mutant Q215W)
Function: malfunction (null, wild type and high-efficiency alleles are transiently expressed in tobacco leaves to check their effect on lipid biosynthesis. Expression of active FatA thioesterases alters the composition of leaf triacylglycerols but does not alter total lipid content. The expression of the wild type and the high-efficiency alleles in Arabidopsis thaliana transgenic seeds results in a strong reduction in oil content and an increase in total saturated fatty acid content)
Variants: L118W (mutant displays three orders of magnitude lower catalytic activity compared to wild-type. Km value similar to wild-type); M206W (mutant displays lower catalytic activity compared to wild-type. Km value similar to wild-type, only for substrate 18:1-ACP Km value highly increased compared to wild-type); Q215W (mutant displays equivalent or improved activities towards all substrates with marked 2 and 2.6fold increased activities for palmitoleoyl-ACP and palmitoyl-ACP, respectively, compared to wild-type. Expression of mutant in Nicotiana benthamiana leads to a higher average values of acyl-CoA. Expressed in Arabidopsis mutant displays displays a 40% decrease in oil content relative to wild-type. Mutant produces an increase in the content of saturated fatty acids, palmitic and stearic acids, with a concomitant decrease in oleic acid derivatives); T182W (mutant displays lower catalytic activity compared to wild-type. Km value similar to wild-type. Leaf triacylglycerols are increased 2 to 4fold when expressed in Nicotiana benthamiana compared to expression of mutant T182W and wild-type, respectively)
Molecular weight: 37000 Da (SDS-PAGE)
pH optimum: 8 (assay at)
Temperature optimum: 20 °C (assay at)
Cloning: expressed in Tobacco, Arabidopsis thaliana and Escherichia coli
Purification: using metal affinity chromatography
Names used: HaFatA

Feng, Y.; Wang, Y.; Liu, J.; Liu, Y.; Cao, X.; Xue, S. Structural insight into acyl-ACP thioesterase toward substrate specificity design (2017), ACS Chem. Biol., 12, 2830-2836 .
Organisms: Umbellularia californica
Protein: FATB1 (Q41635)
Natural substrates and products: lauroyl-[acyl-carrier protein] + H2O -> [acyl-carrier protein] + laurate
Substrates and products: caproyl-[acyl-carrier protein] + H2O -> [acyl-carrier protein] + caproate (very low activity); lauroyl-[acyl-carrier protein] + H2O -> [acyl-carrier protein] + laurate (high activity); myristoyl-[acyl-carrier protein] + H2O -> [acyl-carrier protein] + myristate (very low activity); palmitoyl-[acyl-carrier protein] + H2O -> [acyl-carrier protein] + palmitate (very low activity)
Localisation: chloroplast
Variants: F201W (the mutant shows 14.1% specific activity compared to the wild type enzyme); M163W (almost inactive); M197R (the mutant shows 39.8% specific activity compared to the wild type enzyme); N283A (almost inactive); R199H (the mutant shows 0.4% specific activity compared to the wild type enzyme); S219W (almost inactive); T137G (the mutant demonstrates comparative relative activity on C14 substrates compared to C12 substrates in vitro and achieves C14 fatty acid content up to 40% in contrast to 10% C14 from the wild type); T137Y (inactive)
Subunits: homodimer (x-ray crystallography)
Crystal structure: hanging drop vapor diffusion method, using 0.2 M (NH4)2SO4, 0.1 M Tris-HCl pH 8.5, 20% (w/v) PEG3350
Cloning: expressed in Escherichia coli BL21(DE3) cells
Purification: Ni-NTA column chromatography
Names used: acyl-ACP-thioesterase; C12-specific thioesterase; FatB

Hernandez Lozada, N.J.; Lai, R.Y.; Simmons, T.R.; Thomas, K.A.; Chowdhury, R.; Maranas, C.D.; Pfleger, B.F. Highly active C8-acyl-ACP thioesterase variant isolated by a synthetic selection strategy (2018), ACS Synth. Biol., 7, 2205-2215 .
Organisms: Cuphea palustris
Protein: FatB1 (Q39554)
Natural substrates and products: octanoyl-[acyl-carrier protein] + H2O -> [acyl-carrier protein] + octanoate (specific substrate)
KM: 0.00592 mM for octanoyl-[acyl-carrier protein] (at pH 7.4, temperature not specified in the publication)
kcat: 1.14 s-1 for octanoyl-[acyl-carrier protein] (at pH 7.4, temperature not specified in the publication)
kcat/KM: 193.3 mM-1 s-1 for octanoyl-[acyl-carrier protein] (at pH 7.4, temperature not specified in the publication)
Variants: A59S/K296R (the mutant exhibits 4fold higher enzymatic activities than the wild type enzyme in vivo); DELTAA54/N28S/I65M (the mutant exhibits much higher enzymatic activities than the wild type enzyme in vivo); H224A (catalytically inactive); K15E/S207T (the mutant exhibits wild type activity); L251M/L265I (the mutant exhibits wild type activity); M29T/T117S/Q163L (the mutant exhibits wild type activity); R261S (the mutant exhibits higher enzymatic activities than the wild type enzyme in vivo); W17R/T204S (the mutant exhibits higher enzymatic activities than the wild type enzyme in vivo)
Cloning: expressed in Escherichia coli DELTAlipB cells
Purification: Ni-NTA column chromatography
Names used: C8-acyl-ACP thioesterase; FatB1 thioesterase

Ziesack, M.; Rollins, N.; Shah, A.; Dusel, B.; Webster, G.; Silver, P.A.; Way, J.C. Chimeric fatty acyl-acyl carrier protein thioesterases provide mechanistic insight into enzyme specificity and expression (2018), Appl. Environ. Microbiol., 84, e02868-17 .
Organisms: Cuphea palustris
Protein: FatB1 (Q39554), FatB2 (Q39555) (Q39554 for isoform FatB1 and Q39555 for isoform FatB2)
Natural substrates and products: an oleoyl-[acyl-carrier protein] + H2O -> an [acyl-carrier protein] + oleate
Substrates and products: myristoyl-[acyl-carrier protein] + H2O -> [acyl-carrier protein] + myristate (high specificity substrate of isoform FatB2); octanoyl-[acyl-carrier protein] + H2O -> [acyl-carrier protein] + octanoate (high specificity substrate of isoform FatB1)
Variants: E235Q (the mutation leads to enhanced fatty acid production compared to the wild type); L242F (the mutation leads to enhanced fatty acid production compared to the wild type); M237V (the mutation leads to enhanced fatty acid production compared to the wild type); S225N (the mutation leads to enhanced fatty acid production compared to the wild type); S249G (the mutation leads to enhanced fatty acid production compared to the wild type); S269A (the mutation leads to enhanced fatty acid production compared to the wild type)
Subunits: homodimer
Cloning: expressed in Escherichia coli BL21(DE3) cells
Names used: FATB1 (isoform, specific for C8); FatB2 (isoform, specific for C14)

Feng, Y.; Zhang, Y.; Wang, Y.; Liu, J.; Liu, Y.; Cao, X.; Xue, S. Tuning of acyl-ACP thioesterase activity directed for tailored fatty acid synthesis (2018), Appl. Microbiol. Biotechnol., 102, 3173-3182 .
Organisms: Cuphea hookeriana
Protein: FatB2 (Q39514)
Natural substrates and products: decanoyl-[acyl-carrier protein] + H2O -> [acyl-carrier protein] + decanoate
Substrates and products: nonanoyl-[acyl-carrier protein] + H2O -> [acyl-carrier protein] + nonanoate; octanoyl-[acyl-carrier protein] + H2O -> [acyl-carrier protein] + octanoate (preferred substrate)
KM: 0.13 mM for decanoyl-[acyl-carrier protein] (wild type enzyme, at pH 8.0 and 27°C); 0.29 mM for decanoyl-[acyl-carrier protein] (mutant enzyme K287E, at pH 8.0 and 27°C); 0.39 mM for decanoyl-[acyl-carrier protein] (mutant enzyme I198E, at pH 8.0 and 27°C)
kcat: 0.22 s-1 for decanoyl-[acyl-carrier protein] (mutant enzyme I198E, at pH 8.0 and 27°C); 0.24 s-1 for decanoyl-[acyl-carrier protein] (mutant enzyme K287E, at pH 8.0 and 27°C); 0.33 s-1 for decanoyl-[acyl-carrier protein] (wild type enzyme, at pH 8.0 and 27°C)
kcat/KM: 0.56 mM-1 s-1 for decanoyl-[acyl-carrier protein] (mutant enzyme I198E, at pH 8.0 and 27°C); 0.82 mM-1 s-1 for decanoyl-[acyl-carrier protein] (mutant enzyme K287E, at pH 8.0 and 27°C); 2.43 mM-1 s-1 for decanoyl-[acyl-carrier protein] (wild type enzyme, at pH 8.0 and 27°C)
Variants: I198E (the mutant has highest activity with decanoyl-[acyl-carrier protein]); K287E (compared to the wild type enzyme, the mutant has higher activity with decanoyl-[acyl-carrier protein] and lower activity with octanoyl-[acyl-carrier protein])
Cloning: expressed in Escherichia coli K27 cells
Purification: Ni-NTA column chromatography and Superdex 200 gel filtration
Names used: FatB2 (C8-C10-specific thioesterase); medium-chain acyl-ACP thioesterase

Jing, F.; Yandeau-Nelson, M.D.; Nikolau, B.J. Identification of active site residues implies a two-step catalytic mechanism for acyl-ACP thioesterase (2018), Biochem. J., 475, 3861-3873 .
Organisms: Cocos nucifera, Cuphea viscosissima
Protein: FatB2 (G3ESU7) [Cocos nucifera]; FATB1 (G3ESU9), FATB2 (G3ESV0) [Cuphea viscosissima]
Natural substrates and products: an oleoyl-[acyl-carrier protein] + H2O -> an [acyl-carrier protein] + oleate [Cuphea viscosissima, Cocos nucifera]
Variants: C348A (the mutant of isoform FatB2 shows about 60% of wild type activity) [Cuphea viscosissima]; C348S (the mutant of isoform FatB2 shows about 140% of wild type activity) [Cuphea viscosissima]; C352A (the mutant of isoform FatB1 shows reduced activity compared to the wild type enzyme) [Cuphea viscosissima]; C352S (the mutant of isoform FatB1 shows reduced activity compared to the wild type enzyme) [Cuphea viscosissima]; C358A (the mutant shows increased activity compared to the wild type enzyme) [Cocos nucifera]; c358S (the mutant shows reduced activity compared to the wild type enzyme) [Cocos nucifera]; D309A (the mutant of isoform FatB2 has less than 3% activity compared to the wild type enzyme) [Cuphea viscosissima]; D309E (inactive) [Cuphea viscosissima]; D309N (the mutant of isoform FatB2 has less than 5% activity compared to the wild type enzyme) [Cuphea viscosissima]; E347A (inactive) [Cuphea viscosissima]; E347D (inactive) [Cuphea viscosissima]; E347Q (inactive) [Cuphea viscosissima]; E351A (the mutant of isoform FatB1 shows strongly reduced activity compared to the wild type enzyme) [Cuphea viscosissima]; E351D (the mutant of isoform FatB1 shows strongly reduced activity compared to the wild type enzyme) [Cuphea viscosissima]; E357A (the mutant shows strongly reduced activity compared to the wild type enzyme) [Cocos nucifera]; E357D (the mutant shows strongly reduced activity compared to the wild type enzyme) [Cocos nucifera]; H313A (inactive) [Cuphea viscosissima]; H317A (the mutant of isoform FatB1 shows almost no activity compared to the wild type enzyme) [Cuphea viscosissima]; H323A (the mutant shows almost no activity compared to the wild type enzyme) [Cocos nucifera]; N311A (the mutant of isoform FatB2 has less than 8% activity compared to the wild type enzyme) [Cuphea viscosissima]; N315A (the mutant of isoform FatB1 shows strongly reduced activity compared to the wild type enzyme) [Cuphea viscosissima]; N321A (the mutant shows strongly reduced activity compared to the wild type enzyme) [Cocos nucifera]
Cloning: expressed in Escherichia coli strain K27 and BL21 Star (DE3) cells [Cuphea viscosissima, Cocos nucifera]
Purification: Ni-NTA column chromatography [Cuphea viscosissima, Cocos nucifera]
Names used: acyl-ACP TE [Cuphea viscosissima, Cocos nucifera]; acyl-ACP-thioesterase [Cuphea viscosissima, Cocos nucifera]; acyl-acyl carrier protein thioesterase [Cuphea viscosissima, Cocos nucifera]; FATB1 (isoform) [Cuphea viscosissima]; FatB2 (isoform) [Cuphea viscosissima, Cocos nucifera]

Lin, H.; Shen, H.; Lee, Y.K. Cellular and molecular responses of Dunaliella tertiolecta by expression of a plant medium chain length fatty acid specific acyl-ACP thioesterase (2018), Front. Microbiol., 9, 619 .
Organisms: Cinnamomum camphora
Protein: FATB1 (Q39473)
Substrates and products: lauroyl-[acyl-carrier protein] + H2O -> [acyl-carrier protein] + laurate; myristoyl-[acyl-carrier protein] + H2O -> [acyl-carrier protein] + myristate (best substrate)
Cloning: expressed in Dunaliella tertiolecta strain LB-999
Names used: C14TE; MCFA specific acyl-ACP thioesterase; medium chain length fatty acid specific acyl-ACP thioesterase

Bilyeu, K.; Skrabisova, M.; Allen, D.; Rajcan, I.; Palmquist, D.; Gillen, A.; Mian, R.; Jo, H. The interaction of the soybean seed high oleic acid oil trait with other fatty acid modifications (2018), J. Am. Oil Chem. Soc., 95, 39-49 .
Organisms: Glycine max
Protein: Q0GJK0
Natural substrates and products: oleoyl-[acyl-carrier protein] + H2O -> [acyl-carrier protein] + oleate
Names used: acyl-ACP thioesterase B; FATB-1A

Tan, K.W.; Lee, Y.K. Expression of the heterologous Dunaliella tertiolecta fatty acyl-ACP thioesterase leads to increased lipid production in Chlamydomonas reinhardtii (2017), J. Biotechnol., 247, 60-67 .
Organisms: Dunaliella tertiolecta
Protein: A0A1J0AJ11
Natural substrates and products: an oleoyl-[acyl-carrier protein] + H2O -> an [acyl-carrier protein] + oleate
Substrates and products: 4-nitrophenyl hexanoate + H2O -> 4-nitrophenol + hexanoate
Cloning: expressed in Chlamydomonas reinhardtii strain CC-424
Names used: fatty acyl-ACP thioesterase

Kim, H.J.; Silva, J.E.; Vu, H.S.; Mockaitis, K.; Nam, J.W.; Cahoon, E.B. Toward production of jet fuel functionality in oilseeds identification of FatB acyl-acyl carrier protein thioesterases and evaluation of combinatorial expression strategies in Camelina seeds (2015), J. Exp. Bot., 66, 4251-4265 .
Organisms: Cuphea avigera var. pulcherrima, Cuphea viscosissima
Protein: FatB3 (R4J2L6), FatB4 (V9MHW3) (FatB3 (R4J2L6): isoform FatB3; FatB4 (V9MHW3): isoform FatB4) [Cuphea avigera var. pulcherrima]; FATB1 (G3ESU9) (isoform FatB1) [Cuphea viscosissima]
Substrates and products: caproyl-[acyl-carrier protein] + H2O -> [acyl-carrier protein] + caproate [Cuphea avigera var. pulcherrima, Cuphea viscosissima]; capryloyl-[acyl-carrier protein] + H2O -> [acyl-carrier protein] + caprylate [Cuphea avigera var. pulcherrima, Cuphea viscosissima]; myristoyl-[acyl-carrier protein] + H2O -> [acyl-carrier protein] + myristate [Cuphea avigera var. pulcherrima]; palmitoyl-[acyl-carrier protein] + H2O -> [acyl-carrier protein] + palmitate [Cuphea avigera var. pulcherrima]
Source tissue: leaf [Cuphea avigera var. pulcherrima, Cuphea viscosissima]; seed [Cuphea avigera var. pulcherrima, Cuphea viscosissima]
Cloning: expressed in Camelina sativa seeds [Cuphea avigera var. pulcherrima, Cuphea viscosissima]
Names used: acyl-acyl carrier protein thioesterase [Cuphea avigera var. pulcherrima, Cuphea viscosissima]; FATB1 (isoform) [Cuphea viscosissima]; FatB3 (isoform) [Cuphea avigera var. pulcherrima]; FatB4 (isoform) [Cuphea avigera var. pulcherrima]

Jing, F.; Zhao, L.; Yandeau-Nelson, M.D.; Nikolau, B.J. Two distinct domains contribute to the substrate acyl chain length selectivity of plant acyl-ACP thioesterase (2018), Nat. Commun., 9, 860 .
Organisms: Cuphea viscosissima
Protein: FATB1 (G3ESU9), FATB2 (G3ESV0)
Natural substrates and products: an oleoyl-[acyl-carrier protein] + H2O -> an [acyl-carrier protein] + oleate
Substrates and products: decanoyl-[acyl-carrier protein] + H2O -> [acyl-carrier protein] + decanoate (substrate for isoform FatB1); myristoyl-[acyl-carrier protein] + H2O -> [acyl-carrier protein] + myristate (substrate for isoform FatB2); nonanoyl-[acyl-carrier protein] + H2O -> [acyl-carrier protein] + nonanoate (substrate for isoform FatB1); octanoyl-[acyl-carrier protein] + H2O -> [acyl-carrier protein] + octanoate (substrate for isoform FatB1); palmitoyl-[acyl-carrier protein] + H2O -> [acyl-carrier protein] + palmitate (substrate for isoform FatB2)
Variants: A276P/D282N/L289F (the mutation significantly increases the fatty acid titer of the mutant strain); I260L (the mutation significantly increases (by up to 3.5fold) the fatty acid titer of the mutant strain); L257F (the mutation significantly increases (by up to 3.5fold) the fatty acid titer of the mutant strain); L289F (the mutation significantly increases (by up to 2fold) the fatty acid titer of the mutant strain); V194F (the mutant of isoform FatB2 displays distinct substrate specificity toward 4- to 8-carbon acyl-[acyl-carrier protein])
Cloning: expressed in Escherichia coli strain K27
Names used: acyl-ACP-thioesterase; FATB1 (isoform); FatB2 (isoform)

Campe, R.; Hollenbach, E.; Kaemmerer, L.; Hendriks, J.; Hoeffken, H.W.; Kraus, H.; Lerchl, J.; Mietzner, T.; Tresch, S.; Witschel, M.; Hutzler, J. A new herbicidal site of action Cinmethylin binds to acyl-ACP thioesterase and inhibits plant fatty acid biosynthesis (2018), Pestic. Biochem. Physiol., 148, 116-125 .
Organisms: Lemna
Natural substrates and products: an oleoyl-[acyl-carrier protein] + H2O -> an [acyl-carrier protein] + oleate
Substrates and products: linolenoyl-[acyl-carrier protein] + H2O -> [acyl-carrier protein] + linolenate; linoleoyl-[acyl-carrier protein] + H2O -> [acyl-carrier protein] + linoleate; oleoyl-[acyl-carrier protein] + H2O -> [acyl-carrier protein] + oleate (preferred substrate)
Inhibitors (-): cinmethylin
Localisation: plastid
Crystal structure: in complex with cinmethylin, sitting drop vapor diffusion method, using 20% (w/v) PEG 5K and 0.1M BIS-TRIS at pH 6.5
Cloning: expressed in Escherichia coli BL21 DE3 Star cells
Purification: Ni-IDA column chromatography
Names used: acyl-ACP-thioesterase; FAT A; fatty acid thioesterase

Brands, M.; Wewer, V.; Keymer, A.; Gutjahr, C.; Doermann, P. The Lotus japonicus acyl-acyl carrier protein thioesterase FatM is required for mycorrhiza formation and lipid accumulation of Rhizophagus irregularis (2018), Plant J., 95, 219-232 .
Organisms: Lotus japonicus
Natural substrates and products: an oleoyl-[acyl-carrier protein] + H2O -> an [acyl-carrier protein] + oleate
Substrates and products: myristoyl-[acyl-carrier protein] + H2O -> [acyl-carrier protein] + myristate; palmitoleoyl-[acyl-carrier protein] + H2O -> [acyl-carrier protein] + palmitoleate; palmitoyl-[acyl-carrier protein] + H2O -> [acyl-carrier protein] + palmitate (preferred substrate); stearoyl-[acyl-carrier protein] + H2O -> [acyl-carrier protein] + stearate
Function: physiological function (the enzyme is required for mycorrhiza formation and lipid accumulation of Rhizophagus irregularis)
Localisation: plastid
Cloning: expressed in Escherichia coli fadD 88 mutant cells
Names used: acyl-ACP thioesterase; acyl-acyl carrier protein thioesterase; FatM

Kalinger, R.S.; Pulsifer, I.P.; Rowland, O. Elucidating the substrate specificities of acyl-lipid thioesterases from diverse plant taxa (2018), Plant Physiol. Biochem., 127, 104-118 .
Organisms: Arabidopsis thaliana, Zea mays
Protein: ALT3 (Q8W583) [Arabidopsis thaliana]; A0A3L6FU46, LOC103646099 (A0A3L6FRY7) (isoform ALT3 and isoform ALT4) [Zea mays]
Natural substrates and products: an oleoyl-[acyl-carrier protein] + H2O -> an [acyl-carrier protein] + oleate [Zea mays, Arabidopsis thaliana]
Substrates and products: lauroyl-[acyl-carrier protein] + H2O -> [acyl-carrier protein] + laurate (preferred substrate of isoform ALT3) [Zea mays, Arabidopsis thaliana]; myristoyl-[acyl-carrier protein] + H2O -> [acyl-carrier protein] + myristate (preferred substrate of isoform ALT3) [Zea mays, Arabidopsis thaliana]; palmitoyl-[acyl-carrier protein] + H2O -> [acyl-carrier protein] + palmitate (preferred substrate of isoform ALT4) [Zea mays]
Localisation: plastid [Zea mays, Arabidopsis thaliana]
Cloning: expressed in Escherichia coli K27(DE3) cells [Zea mays, Arabidopsis thaliana]
Names used: acyl-ACP thioesterase [Zea mays, Arabidopsis thaliana]; acyl-lipid thioesterase [Zea mays, Arabidopsis thaliana]; ALT3 (isoform) [Zea mays, Arabidopsis thaliana]; ALT4 (isoform) [Zea mays]